Oxytetracycline
organism not stated, Comparative Toxicogenomics Database, MeSH D010118

Oxytetracycline affects the expression of:
- PLAUR, SERPINE1 (PMID 21788198)

Oxytetracycline results in decreased activity of protein:
- TEK (PMID 21788198)
